Relations of Homo sapiens GSTZ1 in Recon X, through Pathway Commons
Pathway Commons derived these pairs by rule from the database's reactions. Any PMIDs belong to those reactions, and may not test the pair.

GSTZ1 catalyses a step that follows the step catalysed by DHRS4 [PMID 8244977, 9799565, 9862787, 11368003]; GPX4 [PMID 2377602, 3942774, 8244977, 9380738, 9705753, 9755286 and 5 more]; GSR [PMID 31912, 237878, 923580, 947404, 1569062, 4380255 and 47 more]; GSTK1 [PMID 8244977, 9380738, 9705753, 9755286, 10409626, 12119004]; HAGH [PMID 8244977, 8550579, 9380738, 9705753, 9755286, 10409626 and 3 more]; HGD [PMID 8782815, 9396740, 10373324, 10876237, 11327815, 12852784 and 4 more]; MECR [PMID 8244977, 9380738, 9639574, 9705753, 9755286, 10409626 and 3 more]; MGST1 [PMID 8244977, 9380738, 9705753, 9755286, 10409626, 12119004]; PECR [PMID 8244977, 9380738, 9639574, 9705753, 9755286, 10409626 and 3 more]; PRDX3 [PMID 8244977, 9380738, 9705753, 9755286, 10409626, 12119004 and 1 more].
GSTZ1 catalyses a step that precedes the step catalysed by DHRS4 [PMID 8244977, 9799565, 9862787, 11368003]; FAH [PMID 1998338, 2195095, 5027618, 8364576, 9396740, 10373324 and 5 more]; GPX4 [PMID 2377602, 3942774, 8244977, 9380738, 9705753, 9755286 and 5 more]; GSR [PMID 31912, 237878, 4380255, 8244977, 8981046, 9380738 and 7 more]; GSTK1 [PMID 8244977, 9380738, 9705753, 9755286, 10409626, 12119004]; MECR [PMID 8244977, 9380738, 9639574, 9705753, 9755286, 10409626 and 3 more]; MGST1 [PMID 8244977, 9380738, 9705753, 9755286, 10409626, 12119004]; PECR [PMID 8244977, 9380738, 9639574, 9705753, 9755286, 10409626 and 3 more]; PRDX3 [PMID 8244977, 9380738, 9705753, 9755286, 10409626, 12119004 and 1 more].
GSTZ1 controls consumption of (5Z,9E,14Z)-(8xi,11R,12S)-11,12-epoxy-8-hydroxyicosa-5,9,14-trienoate [PMID 9755286]; 11,12-dihydro-12-oxoleukotriene C4 [PMID 8244977]; 12-dehydro-leukotriene B4(1-) [PMID 8244977]; 17beta-Estradiol-2,3-quinone [PMID 9380738, 9705753]; 17beta-Estradiol-3,4-quinone [PMID 9380738, 12119004]; 2-hydroxyestrone-4-s-glutathione [PMID 9380738]; 4-Hydroxy-17beta-estradiol-2-S-glutathione [PMID 9380738, 12119004]; 4-maleylacetoacetate [PMID 9396740, 10373324, 11327815, 12852784, 24637752]; 9-Deoxy-delta12-PGD2 [PMID 9755286]; S-(9-deoxy-delta9,12-PGD2)-glutathione [PMID 9755286]; S-(PGA1)-glutathione [PMID 9755286]; estra-1(10),4-diene-2,3,17-trione [PMID 9380738, 12119004]; estra-1,5(10)-diene-3,4,17-trione [PMID 9380738, 12119004]; glutathionate(1-) [PMID 8182750, 8203914, 8244977, 8331657, 8431482, 9380738 and 22 more]; glutathionyl-3-hydroxykynurenine glucoside [PMID 10409626]; prostaglandin A1(1-) [PMID 9755286]; prostaglandin A2 [PMID 9755286]; prostaglandin J2 [PMID 9755286].
GSTZ1 controls production of (5Z,9E,14Z)-(8xi,11R,12S)-11,12-epoxy-8-hydroxyicosa-5,9,14-trienoate [PMID 9755286]; 11,12-dihydro-12-oxoleukotriene C4 [PMID 8244977]; 12-dehydro-leukotriene B4(1-) [PMID 8244977]; 17beta-Estradiol-2,3-quinone [PMID 9380738, 9705753]; 17beta-Estradiol-3,4-quinone [PMID 9380738, 12119004]; 2-hydroxyestrone-4-s-glutathione [PMID 9380738]; 4-Hydroxy-17beta-estradiol-2-S-glutathione [PMID 9380738, 12119004]; 4-fumarylacetoacetate(2-) [PMID 9396740, 10373324, 11327815, 12852784, 24637752]; 9-Deoxy-delta12-PGD2 [PMID 9755286]; S-(9-deoxy-delta9,12-PGD2)-glutathione [PMID 9755286]; S-(PGA1)-glutathione [PMID 9755286]; estra-1(10),4-diene-2,3,17-trione [PMID 9380738, 12119004]; estra-1,5(10)-diene-3,4,17-trione [PMID 9380738, 12119004]; glutathionate(1-) [PMID 8244977, 9380738, 9705753, 9755286, 10409626, 12119004]; glutathionyl-3-hydroxykynurenine glucoside [PMID 10409626]; prostaglandin A1(1-) [PMID 9755286]; prostaglandin A2 [PMID 9755286]; prostaglandin J2 [PMID 9755286].